Insulin sensitivity in adipocytes
The IRE1α-XBP1s pathway promotes insulin-stimulated glucose uptake in adipocytes by increasing PPARγ activity. Yoon Mi Cho, et al. Exp Mol Med. 2018 Aug;50(8):102. PMC6093883, F7

Accumulating evidence has indicated that PPARγ is a critical effector of insulin-sensitizing reactions such as GLUT4 translocation, adipokine secretion, and lipolysis (①). In this study, we suggest a novel mechanism underlying insulin-mediated PPARγ activation. XBP1s is generated and activated by the insulin-stimulated IRE1α–XBP1s signaling pathway (②) and the nuclear translocation of XBP1s (③). XBP1s induces the expression of FGF21 (④), which leads to PPARγ activation and vice versa (⑤), and directly inhibits lipolysis by an autocrine signaling mechanism (⑥). As a feed-forward amplifier, XBP1s also potentiates the insulin signaling cascade (⑦). Based on these effects, XBP1s strongly attenuates palmitate-induced insulin resistance in adipocytes. Refer to the Discussion section for a detailed explanation
